Source: MiMeDB, the Microbial Metabolites Database

Reactions (main precursor => main product)
CL(10:0/10:0/20:1(13Z)/28:1(11Z)) => Capric acid; enzyme: Cardiolipin-specific deacylase 1, mitochondrial; found in 1 microbe; source PathBank
CL(10:0/10:0/20:1(13Z)/28:1(9Z)) => Capric acid; enzyme: Cardiolipin-specific deacylase 1, mitochondrial; found in 1 microbe; source PathBank
CL(10:0/10:0/20:1(13Z)/30:0) => Capric acid; enzyme: Cardiolipin-specific deacylase 1, mitochondrial; found in 1 microbe; source PathBank
CL(10:0/10:0/22:0/22:1(11Z)) => Capric acid; enzyme: Cardiolipin-specific deacylase 1, mitochondrial; found in 1 microbe; source PathBank
CL(10:0/10:0/22:0/22:1(9Z)) => Capric acid; enzyme: Cardiolipin-specific deacylase 1, mitochondrial; found in 1 microbe; source PathBank
CL(10:0/10:0/22:0/24:0) => Capric acid; enzyme: Cardiolipin-specific deacylase 1, mitochondrial; found in 1 microbe; source PathBank
CL(10:0/10:0/22:0/24:1(11Z)) => Capric acid; enzyme: Cardiolipin-specific deacylase 1, mitochondrial; found in 1 microbe; source PathBank
CL(10:0/10:0/22:0/24:1(9Z)) => Capric acid; enzyme: Cardiolipin-specific deacylase 1, mitochondrial; found in 1 microbe; source PathBank
CL(10:0/10:0/22:0/26:0) => Capric acid; enzyme: Cardiolipin-specific deacylase 1, mitochondrial; found in 1 microbe; source PathBank
CL(10:0/10:0/22:0/26:1(11Z)) => Capric acid; enzyme: Cardiolipin-specific deacylase 1, mitochondrial; found in 1 microbe; source PathBank
CL(10:0/10:0/22:0/26:1(9Z)) => Capric acid; enzyme: Cardiolipin-specific deacylase 1, mitochondrial; found in 1 microbe; source PathBank
CL(10:0/10:0/22:0/28:0) => Capric acid; enzyme: Cardiolipin-specific deacylase 1, mitochondrial; found in 1 microbe; source PathBank
CL(10:0/10:0/22:0/28:1(11Z)) => Capric acid; enzyme: Cardiolipin-specific deacylase 1, mitochondrial; found in 1 microbe; source PathBank
CL(10:0/10:0/22:0/28:1(9Z)) => Capric acid; enzyme: Cardiolipin-specific deacylase 1, mitochondrial; found in 1 microbe; source PathBank
CL(10:0/10:0/22:0/30:0) => Capric acid; enzyme: Cardiolipin-specific deacylase 1, mitochondrial; found in 1 microbe; source PathBank
CL(10:0/10:0/22:1(11Z)/24:0) => Capric acid; enzyme: Cardiolipin-specific deacylase 1, mitochondrial; found in 1 microbe; source PathBank
CL(10:0/10:0/22:1(11Z)/24:1(11Z)) => Capric acid; enzyme: Cardiolipin-specific deacylase 1, mitochondrial; found in 1 microbe; source PathBank
CL(10:0/10:0/22:1(11Z)/24:1(9Z)) => Capric acid; enzyme: Cardiolipin-specific deacylase 1, mitochondrial; found in 1 microbe; source PathBank
CL(10:0/10:0/22:1(11Z)/26:0) => Capric acid; enzyme: Cardiolipin-specific deacylase 1, mitochondrial; found in 1 microbe; source PathBank
CL(10:0/10:0/22:1(11Z)/26:1(11Z)) => Capric acid; enzyme: Cardiolipin-specific deacylase 1, mitochondrial; found in 1 microbe; source PathBank
CL(10:0/10:0/22:1(11Z)/26:1(9Z)) => Capric acid; enzyme: Cardiolipin-specific deacylase 1, mitochondrial; found in 1 microbe; source PathBank
CL(10:0/10:0/22:1(11Z)/28:0) => Capric acid; enzyme: Cardiolipin-specific deacylase 1, mitochondrial; found in 1 microbe; source PathBank
CL(10:0/10:0/22:1(11Z)/28:1(11Z)) => Capric acid; enzyme: Cardiolipin-specific deacylase 1, mitochondrial; found in 1 microbe; source PathBank
CL(10:0/10:0/22:1(11Z)/28:1(9Z)) => Capric acid; enzyme: Cardiolipin-specific deacylase 1, mitochondrial; found in 1 microbe; source PathBank
CL(10:0/10:0/22:1(11Z)/30:0) => Capric acid; enzyme: Cardiolipin-specific deacylase 1, mitochondrial; found in 1 microbe; source PathBank
CL(10:0/10:0/22:1(9Z)/24:0) => Capric acid; enzyme: Cardiolipin-specific deacylase 1, mitochondrial; found in 1 microbe; source PathBank
CL(10:0/10:0/22:1(9Z)/24:1(11Z)) => Capric acid; enzyme: Cardiolipin-specific deacylase 1, mitochondrial; found in 1 microbe; source PathBank
CL(10:0/10:0/22:1(9Z)/24:1(9Z)) => Capric acid; enzyme: Cardiolipin-specific deacylase 1, mitochondrial; found in 1 microbe; source PathBank
CL(10:0/10:0/22:1(9Z)/26:0) => Capric acid; enzyme: Cardiolipin-specific deacylase 1, mitochondrial; found in 1 microbe; source PathBank
CL(10:0/10:0/22:1(9Z)/26:1(11Z)) => Capric acid; enzyme: Cardiolipin-specific deacylase 1, mitochondrial; found in 1 microbe; source PathBank
CL(10:0/10:0/22:1(9Z)/26:1(9Z)) => Capric acid; enzyme: Cardiolipin-specific deacylase 1, mitochondrial; found in 1 microbe; source PathBank
CL(10:0/10:0/22:1(9Z)/28:0) => Capric acid; enzyme: Cardiolipin-specific deacylase 1, mitochondrial; found in 1 microbe; source PathBank
CL(10:0/10:0/22:1(9Z)/28:1(11Z)) => Capric acid; enzyme: Cardiolipin-specific deacylase 1, mitochondrial; found in 1 microbe; source PathBank
CL(10:0/10:0/22:1(9Z)/28:1(9Z)) => Capric acid; enzyme: Cardiolipin-specific deacylase 1, mitochondrial; found in 1 microbe; source PathBank
CL(10:0/10:0/22:1(9Z)/30:0) => Capric acid; enzyme: Cardiolipin-specific deacylase 1, mitochondrial; found in 1 microbe; source PathBank
CL(10:0/10:0/23:1(11Z)/25:0) => Capric acid; enzyme: Cardiolipin-specific deacylase 1, mitochondrial; found in 1 microbe; source PathBank
CL(10:0/10:0/23:1(11Z)/25:1(11Z)) => Capric acid; enzyme: Cardiolipin-specific deacylase 1, mitochondrial; found in 1 microbe; source PathBank
CL(10:0/10:0/23:1(11Z)/25:1(9Z)) => Capric acid; enzyme: Cardiolipin-specific deacylase 1, mitochondrial; found in 1 microbe; source PathBank
CL(10:0/10:0/23:1(11Z)/27:0) => Capric acid; enzyme: Cardiolipin-specific deacylase 1, mitochondrial; found in 1 microbe; source PathBank
CL(10:0/10:0/23:1(11Z)/27:1(11Z)) => Capric acid; enzyme: Cardiolipin-specific deacylase 1, mitochondrial; found in 1 microbe; source PathBank
CL(10:0/10:0/23:1(11Z)/27:1(9Z)) => Capric acid; enzyme: Cardiolipin-specific deacylase 1, mitochondrial; found in 1 microbe; source PathBank
CL(10:0/10:0/23:1(11Z)/29:0) => Capric acid; enzyme: Cardiolipin-specific deacylase 1, mitochondrial; found in 1 microbe; source PathBank
CL(10:0/10:0/23:1(9Z)/25:0) => Capric acid; enzyme: Cardiolipin-specific deacylase 1, mitochondrial; found in 1 microbe; source PathBank
CL(10:0/10:0/23:1(9Z)/25:1(11Z)) => Capric acid; enzyme: Cardiolipin-specific deacylase 1, mitochondrial; found in 1 microbe; source PathBank
CL(10:0/10:0/23:1(9Z)/25:1(9Z)) => Capric acid; enzyme: Cardiolipin-specific deacylase 1, mitochondrial; found in 1 microbe; source PathBank
CL(10:0/10:0/23:1(9Z)/27:0) => Capric acid; enzyme: Cardiolipin-specific deacylase 1, mitochondrial; found in 1 microbe; source PathBank
CL(10:0/10:0/23:1(9Z)/27:1(11Z)) => Capric acid; enzyme: Cardiolipin-specific deacylase 1, mitochondrial; found in 1 microbe; source PathBank
CL(10:0/10:0/23:1(9Z)/27:1(9Z)) => Capric acid; enzyme: Cardiolipin-specific deacylase 1, mitochondrial; found in 1 microbe; source PathBank
CL(10:0/10:0/23:1(9Z)/29:0) => Capric acid; enzyme: Cardiolipin-specific deacylase 1, mitochondrial; found in 1 microbe; source PathBank
CL(10:0/10:0/24:0/26:0) => Capric acid; enzyme: Cardiolipin-specific deacylase 1, mitochondrial; found in 1 microbe; source PathBank
CL(10:0/10:0/24:0/26:1(11Z)) => Capric acid; enzyme: Cardiolipin-specific deacylase 1, mitochondrial; found in 1 microbe; source PathBank
CL(10:0/10:0/24:0/26:1(9Z)) => Capric acid; enzyme: Cardiolipin-specific deacylase 1, mitochondrial; found in 1 microbe; source PathBank
CL(10:0/10:0/24:0/28:0) => Capric acid; enzyme: Cardiolipin-specific deacylase 1, mitochondrial; found in 1 microbe; source PathBank
CL(10:0/10:0/24:0/28:1(11Z)) => Capric acid; enzyme: Cardiolipin-specific deacylase 1, mitochondrial; found in 1 microbe; source PathBank
CL(10:0/10:0/24:0/28:1(9Z)) => Capric acid; enzyme: Cardiolipin-specific deacylase 1, mitochondrial; found in 1 microbe; source PathBank
CL(10:0/10:0/24:1(11Z)/24:0) => Capric acid; enzyme: Cardiolipin-specific deacylase 1, mitochondrial; found in 1 microbe; source PathBank
CL(10:0/10:0/24:1(11Z)/26:0) => Capric acid; enzyme: Cardiolipin-specific deacylase 1, mitochondrial; found in 1 microbe; source PathBank
CL(10:0/10:0/24:1(11Z)/26:1(11Z)) => Capric acid; enzyme: Cardiolipin-specific deacylase 1, mitochondrial; found in 1 microbe; source PathBank
CL(10:0/10:0/24:1(11Z)/26:1(9Z)) => Capric acid; enzyme: Cardiolipin-specific deacylase 1, mitochondrial; found in 1 microbe; source PathBank
CL(10:0/10:0/24:1(11Z)/28:0) => Capric acid; enzyme: Cardiolipin-specific deacylase 1, mitochondrial; found in 1 microbe; source PathBank
CL(10:0/10:0/24:1(11Z)/28:1(11Z)) => Capric acid; enzyme: Cardiolipin-specific deacylase 1, mitochondrial; found in 1 microbe; source PathBank
CL(10:0/10:0/24:1(11Z)/28:1(9Z)) => Capric acid; enzyme: Cardiolipin-specific deacylase 1, mitochondrial; found in 1 microbe; source PathBank
CL(10:0/10:0/24:1(9Z)/24:0) => Capric acid; enzyme: Cardiolipin-specific deacylase 1, mitochondrial; found in 1 microbe; source PathBank
CL(10:0/10:0/24:1(9Z)/26:0) => Capric acid; enzyme: Cardiolipin-specific deacylase 1, mitochondrial; found in 1 microbe; source PathBank
CL(10:0/10:0/24:1(9Z)/26:1(11Z)) => Capric acid; enzyme: Cardiolipin-specific deacylase 1, mitochondrial; found in 1 microbe; source PathBank
CL(10:0/10:0/24:1(9Z)/26:1(9Z)) => Capric acid; enzyme: Cardiolipin-specific deacylase 1, mitochondrial; found in 1 microbe; source PathBank
CL(10:0/10:0/24:1(9Z)/28:0) => Capric acid; enzyme: Cardiolipin-specific deacylase 1, mitochondrial; found in 1 microbe; source PathBank
CL(10:0/10:0/24:1(9Z)/28:1(11Z)) => Capric acid; enzyme: Cardiolipin-specific deacylase 1, mitochondrial; found in 1 microbe; source PathBank
CL(10:0/10:0/24:1(9Z)/28:1(9Z)) => Capric acid; enzyme: Cardiolipin-specific deacylase 1, mitochondrial; found in 1 microbe; source PathBank
CL(10:0/10:0/25:0/25:1(11Z)) => Capric acid; enzyme: Cardiolipin-specific deacylase 1, mitochondrial; found in 1 microbe; source PathBank
CL(10:0/10:0/25:0/25:1(9Z)) => Capric acid; enzyme: Cardiolipin-specific deacylase 1, mitochondrial; found in 1 microbe; source PathBank
CL(10:0/10:0/25:0/27:0) => Capric acid; enzyme: Cardiolipin-specific deacylase 1, mitochondrial; found in 1 microbe; source PathBank
CL(10:0/10:0/25:0/27:1(11Z)) => Capric acid; enzyme: Cardiolipin-specific deacylase 1, mitochondrial; found in 1 microbe; source PathBank
CL(10:0/10:0/25:0/27:1(9Z)) => Capric acid; enzyme: Cardiolipin-specific deacylase 1, mitochondrial; found in 1 microbe; source PathBank
CL(10:0/10:0/25:1(11Z)/27:0) => Capric acid; enzyme: Cardiolipin-specific deacylase 1, mitochondrial; found in 1 microbe; source PathBank
CL(10:0/10:0/25:1(11Z)/27:1(11Z)) => Capric acid; enzyme: Cardiolipin-specific deacylase 1, mitochondrial; found in 1 microbe; source PathBank
CL(10:0/10:0/25:1(11Z)/27:1(9Z)) => Capric acid; enzyme: Cardiolipin-specific deacylase 1, mitochondrial; found in 1 microbe; source PathBank
CL(10:0/10:0/25:1(9Z)/27:0) => Capric acid; enzyme: Cardiolipin-specific deacylase 1, mitochondrial; found in 1 microbe; source PathBank
CL(10:0/10:0/25:1(9Z)/27:1(11Z)) => Capric acid; enzyme: Cardiolipin-specific deacylase 1, mitochondrial; found in 1 microbe; source PathBank
CL(10:0/10:0/25:1(9Z)/27:1(9Z)) => Capric acid; enzyme: Cardiolipin-specific deacylase 1, mitochondrial; found in 1 microbe; source PathBank

Reaction type: Deacylation